Protein pupylation in Jonesia denitrificans (strain ATCC 14870 / DSM 20603 / BCRC 15368 / CIP 55.134 / JCM 11481 / NBRC 15587 / NCTC 10816 / Prevot 55134) (Listeria denitrificans)

Class: Protein modification

Member: Pup--protein ligase, gene pafA (Jden_1206), UniProt C7R405, EC 6.3.1.19
  ATP + [prokaryotic ubiquitin-like protein]-L-glutamate + [protein]-L-lysine = ADP + phosphate + N(6)-([prokaryotic ubiquitin-like protein]-gamma-L-glutamyl)-[protein]-L-lysine.
  Evidence for the pathway: by sequence model
